MNXR148429: Peptidylamidoglycolate peptidylamide-lyase

Reaction: glyoxylate + Peptidyl amide = alpha-hydroxyglycino group
Not balanced or not checked.
Compounds:
- glyoxylate (MNXM69; chebi:36655), C2HO3, charge -1, SMILES O=CC(=O)[O-]
- Peptidyl amide (MNXM740084; seedM:cpd12041)
- alpha-hydroxyglycino group (MNXM728973; chebi:85203), C2H4NO3*, charge 0, SMILES [*]NC(O)C(=O)O
EC numbers: 4.3.2.5 (peptidylamidoglycolate lyase)

The same reaction in each source database:
- ModelSEED rxn06514 (Peptidylamidoglycolate peptidylamide-lyase; R03874): CPD-8528 = Glyoxalate + Peptidyl amide
